GTP + H2O = triphosphate + guanosine + H(+)
Rhea reaction RHEA:30559

Participants:
- GTP [GTP(4−)]: CHEBI:37565; formula C10H12N5O14P3, charge -4; SMILES Nc1nc2c(ncn2[C@@H]2O[C@H](COP(=O)([O-])OP(=O)([O-])OP(=O)([O-])[O-])[C@@H](O)[C@H]2O)c(=O)[nH]1
- H2O [water]: CHEBI:15377; formula H2O, charge 0; SMILES O
- triphosphate [triphosphate(5−)]: CHEBI:18036; formula O10P3, charge -5; SMILES O=P([O-])([O-])OP(=O)([O-])OP(=O)([O-])[O-]
- guanosine: CHEBI:16750; formula C10H13N5O5, charge 0; SMILES Nc1nc2c(ncn2[C@@H]2O[C@H](CO)[C@@H](O)[C@H]2O)c(=O)[nH]1
- H(+) [hydron]: CHEBI:15378; formula H, charge 1; SMILES [H+]
Reaction SMILES (left to right): NC1=NC2=C(N=CN2[C@@H]2O[C@H](COP(=O)([O-])OP(=O)([O-])OP(=O)([O-])[O-])[C@@H](O)[C@H]2O)C(=O)N1.[H]O[H]>>NC1=NC2=C(N=CN2[C@@H]2O[C@H](CO)[C@@H](O)[C@H]2O)C(=O)N1.O=P([O-])([O-])OP(=O)([O-])OP(=O)([O-])[O-].[H+]
Status: approved, chemically balanced.

Literature: PMID:2826481, PMID:13563461
